SHTN1 (KIAA1598)
Signalling relations curated in SPIKE. Organism: Homo sapiens.

Interacts with: YWHAG (Y2H) [PMID 17145710]; MEGF10 (Y2H) [PMID 17145710]